Curated chemical-gene interactions, Comparative Toxicogenomics Database
Organism: Homo sapiens

The compound results in decreased expression of protein:
- PDK1, YAP1 (PMID 31958483)

The compound results in increased cleavage of protein:
- CASP3 (PMID 31958483)

The compound affects the expression of protein:
- G6PD (PMID 31958483)

The compound results in increased phosphorylation of protein:
- GSK3A (PMID 31958483)

The compound affects the phosphorylation of protein:
- GSK3B (PMID 31958483)

Effects on cell and tissue processes:
- Acetylcysteine inhibits the reaction [the compound results in increased apoptotic process], in Stomach, Cell Line, Tumor (PMID 31958483)
- the compound results in increased apoptotic process, in Stomach, Cell Line, Tumor (PMID 31958483)
- YAP1 protein affects the reaction [the compound results in increased apoptotic process], in Stomach, Cell Line, Tumor (PMID 31958483)
- the compound affects ATP metabolic process, in Stomach, Cell Line, Tumor (PMID 31958483)
- [the compound affects ATP metabolic process] which results in decreased abundance of Adenosine Triphosphate, in Stomach, Cell Line, Tumor (PMID 31958483)
- the compound results in decreased canonical glycolysis, in Stomach, Cell Line, Tumor (PMID 31958483)
- the compound results in decreased cell population proliferation, in Stomach, Cell Line, Tumor (PMID 31958483)
- Acetylcysteine inhibits the reaction [the compound results in decreased cellular metabolic process], in Stomach, Cell Line, Tumor (PMID 31958483)
- the compound results in decreased cellular metabolic process, in Stomach, Cell Line, Tumor (PMID 31958483)
- YAP1 protein affects the reaction [the compound results in decreased cellular metabolic process], in Stomach, Cell Line, Tumor (PMID 31958483)
- Carbonyl Cyanide p-Trifluoromethoxyphenylhydrazone inhibits the reaction [the compound results in decreased cellular respiration], in Stomach, Cell Line, Tumor (PMID 31958483)
- [Rotenone co-treated with Antimycin A] inhibits the reaction [Carbonyl Cyanide p-Trifluoromethoxyphenylhydrazone inhibits the reaction [the compound results in decreased cellular respiration]], in Stomach, Cell Line, Tumor (PMID 31958483)
- the compound results in decreased cellular respiration, in Stomach, Cell Line, Tumor (PMID 31958483)
- [the compound affects mitotic cell cycle process] which results in increased G2/M transition of mitotic cell cycle, in Stomach, Cell Line, Tumor (PMID 31958483)
- the compound affects mitotic cell cycle process, in Stomach, Cell Line, Tumor (PMID 31958483)
- the compound results in decreased oxidative phosphorylation, in Stomach, Cell Line, Tumor, Mitochondria (PMID 31958483)
- Acetylcysteine inhibits the reaction [[the compound affects reactive oxygen species metabolic process] which results in increased abundance of Reactive Oxygen Species], in Stomach, Cell Line, Tumor, Intracellular Space (PMID 31958483)
- the compound affects reactive oxygen species metabolic process, in Stomach, Cell Line, Tumor, Intracellular Space (PMID 31958483)
- [the compound affects reactive oxygen species metabolic process] which results in increased abundance of Reactive Oxygen Species, in Stomach, Cell Line, Tumor, Intracellular Space (PMID 31958483)

Compound: WZ35 compound (MeSH C000655644)
